# probable transcriptional regulator (PA2802)

Organism: Pseudomonas aeruginosa PAO1
Location: Cytoplasmic
General function: regulation of transcription, DNA-templated
Specific function: DNA binding, sequence-specific DNA binding transcription factor activity